MNXR156344: Exchange of 3, 5-Diiodo-L-Tyrosine

Reaction: 3,5-diiodo-L-tyrosine (MNXM730786) [side 1] = 3,5-diiodo-L-tyrosine (MNXM730786) [side 2]
Mass and charge balanced. Transport between compartments.
Compounds:
- 3,5-diiodo-L-tyrosine (MNXM730786; chebi:57506), C9H8I2NO3, charge -1, SMILES [NH3+][C@@H](CC1=CC(I)=C([O-])C(I)=C1)C(=O)[O-]

The same reaction in each source database:
- BiGG EX_35diotyr_e (Exchange of 3, 5-Diiodo-L-Tyrosine): 3,5-Diiodo-L-tyrosine [model boundary] = 3,5-Diiodo-L-tyrosine [extracellular]
- Rhea 82879: 3,5-diiodo-L-tyrosine(in) = 3,5-diiodo-L-tyrosine(out)
